Pan-Chung-Bellen syndrome
KEGG disease H02842
Category: Congenital malformation

Pan-Chung-Bellen syndrome (PCBS) is a novel syndrome characterized by developmental delay, intellectual disability, and dysmorphic features. It has been reported that mutations in FRYL cause this syndrome. FRYL (FRY-like transcription coactivator) belongs to a Furry protein family that is evolutionarily conserved from yeast to humans. Although the functions of FRYL in mammals are largely unknown, Furry family proteins have diverse functions, including cell polarity maintenance, cell morphogenesis, arborization and tiling of dendrites, and transcriptional regulation.

Genes:
- FRYL (FRY like transcription coactivator)

Classification:
- Human diseases in ICD-11 classification > 20 Developmental anomalies > LD90  Conditions with disorders of intellectual development as a relevant clinical feature

Cross-references:
- ICD-11: LD90.Y
- OMIM: 621049

References:
- Pan X et al. De novo variants in FRYL are associated with developmental delay, intellectual disability, and dysmorphic features. Am J Hum Genet 111:742-760 (2024) doi:10.1016/j.ajhg.2024.02.007
